# feruloyl-CoA:galactarate O-(hydroxycinnamoyl)transferase
KEGG reaction R03727

[Equation]
Feruloyl-CoA + D-Galactarate <=> CoA + O-Feruloylgalactarate

[Compounds]
CoA (C00010, C21H36N7O16P3S)
Feruloyl-CoA (C00406, C31H44N7O19P3S)
D-Galactarate (C00879, C6H10O8)
O-Feruloylgalactarate (C03156, C16H18O11)

[Substrate-product pairs]
CoA / Feruloyl-CoA (RC00004)
D-Galactarate / O-Feruloylgalactarate (RC00037)

[Enzymes]
galactarate O-hydroxycinnamoyltransferase (EC 2.3.1.130)

[Cross-references]
RHEA: 13000
